TXNDC5: pathway-derived functional interactions
Reactome functional interaction network. Organism: Homo sapiens.

TXNDC5 is functionally linked, without direction, to [same complex, shared input] BLOC1S1, BLOC1S3, BLOC1S4, BLOC1S6, DTNBP1, NAPA.